Pathway figure: Schematic illustrating the possible neuroprotective mechanisms of omega-3 PUFA supplementation after TBI
Paper: Omega-3 polyunsaturated fatty acid supplementation attenuates microglial-induced inflammation by inhibiting the HMGB1/TLR4/NF-κB pathway following experimental traumatic brain injury. Xiangrong Chen, et al. J Neuroinflammation. 2017;14:143. PMC5525354, F7

Caption: Schematic illustrating the possible neuroprotective mechanisms of ω-3 PUFA supplementation after TBI. As illustrated, TBI-induced microglial activation initiates a neuron-glia neuroinflammatory response by producing a wide array of proinflammatory factors or mediators such as TNF, IL, and IFN. Under inflammatory conditions, elevated HMGB1 binds to transmembrane toll-like receptors (TLRs) to induce further release of inflammatory cytokines. Supplementation with ω-3 PUFA inhibited TBI-induced microglial activation and the subsequent inflammatory response and also facilitated neuronal recovery through inhibition of HMGB1 translocation and release, and HMGB1-mediated activation of the TLR4/NF-κB signaling pathway
